Propyl Gallate
Mus musculus, Comparative Toxicogenomics Database, MeSH D011435

Propyl Gallate results in increased expression of mRNA:
- Bscl2, Srxn1 (PMID 22003191)

Effects on cell and tissue processes:
- Propyl Gallate results in increased positive regulation of lymphocyte proliferation, in Lymph Nodes (PMID 33301901)
